Aromatase Inhibitors as Adjuvant Therapy in Early Breast Cancer: Insights into Toxicities and Their Management
Aromatase Inhibitors as Adjuvant Therapy in Early Breast Cancer: Insights into Toxicities and Their Management. Simone Nardin, et al. Cancers (Basel). 2025 Sep;17(17). PMC12427308, F1

Aromatase pathway and its inhibition by aromatase inhibitors in peripheral tissues
